MNXR123798: phosphocholine diacylglyceroltransferase

Reaction: CDP-choline + 1,2-dihexadecanoyl-sn-glycerol = CMP + H(+) + 1,2-dihexadecanoyl-sn-glycero-3-phosphocholine
Mass and charge balanced.
Compounds:
- CDP-choline (MNXM1103046; chebi:58779), C14H25N4O11P2, charge -1, SMILES C[N+](C)(C)CCOP(=O)([O-])OP(=O)([O-])OC[C@H]1O[C@@H](N2C=CC(N)=NC2=O)[C@H](O)[C@@H]1O
- 1,2-dihexadecanoyl-sn-glycerol (MNXM3132; chebi:82929), C35H68O5, charge 0, SMILES CCCCCCCCCCCCCCCC(=O)OC[C@H](CO)OC(=O)CCCCCCCCCCCCCCC
- CMP (MNXM1103302; chebi:60377), C9H12N3O8P, charge -2, SMILES NC1=NC(=O)N([C@@H]2O[C@H](COP(=O)([O-])[O-])[C@@H](O)[C@H]2O)C=C1
- H(+) (MNXM1; mnx:PROTON), H, charge 1, SMILES [H+]
- 1,2-dihexadecanoyl-sn-glycero-3-phosphocholine (MNXM32122; chebi:72999), C40H80NO8P, charge 0, SMILES CCCCCCCCCCCCCCCC(=O)OC[C@H](COP(=O)([O-])OCC[N+](C)(C)C)OC(=O)CCCCCCCCCCCCCCC
EC numbers: 2.7.8.2 (diacylglycerol cholinephosphotransferase)

The same reaction in each source database:
- MetaCyc RXN66-578: 1,2-dipalmitoyl-sn-glycerol + CDP-choline => 1,2-dipalmitoyl-sn-glycero-3-phosphocholine + CMP + H+
- ModelSEED rxn37255 (phosphocholine diacylglyceroltransferase; 1-alkyl-2-acetyl-m-glycerol:CDPcholine choline phosphotransferase; 1-alkyl-2-acetyl-sn-glycerol cholinephosphotransferase; 1-alkyl-2-acetylglycerol cholinephosphotransferase; CDP choline:1,2-diacylglycerol cholinephosphotransferase; CDP-choline diglyceride phosphotransferase; CDP-choline:1,2-diacyl-sn-glycerol cholinephosphotransferase; CDP-choline:1,2-diacylglycerol cholinephosphotransferase; CPT; RXN-5781.c.metaexp.1-2-DIPALMITOYLPHOSPHATIDYLCHOLINE_CPD66-34; alkylacylglycerol choline phosphotransferase; alkylacylglycerol cholinephosphotransferase; cholinephosphotransferase; cytidine diphosphocholine glyceride transferase; cytidine diphosphorylcholine diglyceride transferase; diacylglycerol choline phosphotransferase; diacylglycerol cholinephosphotransferase; phosphorylcholine-glyceride transferase; sn-1,2-diacylglycerol cholinephosphotransferase): CDPcholine + 1,2-dipalmitoylglycerol = CMP + H+ + 1,2-dihexadecanoyl-sn-glycero-3-phosphocholine
- ModelSEED rxn37256 (phosphocholine diacylglyceroltransferase; 1-alkyl-2-acetyl-m-glycerol:CDPcholine choline phosphotransferase; 1-alkyl-2-acetyl-sn-glycerol cholinephosphotransferase; 1-alkyl-2-acetylglycerol cholinephosphotransferase; CDP choline:1,2-diacylglycerol cholinephosphotransferase; CDP-choline diglyceride phosphotransferase; CDP-choline:1,2-diacyl-sn-glycerol cholinephosphotransferase; CDP-choline:1,2-diacylglycerol cholinephosphotransferase; CPT; RXN-5781.v.metaexp.1-2-DIPALMITOYLPHOSPHATIDYLCHOLINE_CPD66-34; alkylacylglycerol choline phosphotransferase; alkylacylglycerol cholinephosphotransferase; cholinephosphotransferase; cytidine diphosphocholine glyceride transferase; cytidine diphosphorylcholine diglyceride transferase; diacylglycerol choline phosphotransferase; diacylglycerol cholinephosphotransferase; phosphorylcholine-glyceride transferase; sn-1,2-diacylglycerol cholinephosphotransferase): CDPcholine + 1,2-dipalmitoylglycerol = CMP + H+ + 1,2-dihexadecanoyl-sn-glycero-3-phosphocholine
